pathway: Polycyclic aromatic hydrocarbon degradation

ModelSEED model template for microbial. Each reaction is followed by the functional roles that bring it into a model.

NADH + O2 + 2 H+ + SALC => H2O + NAD + CO2 + Catechol (rxn00589; conditional)
  requires: Salicylate hydroxylase (EC 1.14.13.1)
H2O + Dihydrocoumarin <=> H+ + Melilotate (rxn02621; conditional)
NADH + O2 + H+ + Terephthalate <=> NAD + Terephthalate-1,2-cis-dihydrodiol (rxn03490; conditional)
NAD + Terephthalate-1,2-cis-dihydrodiol <=> NADH + CO2 + Protocatechuate (rxn01194; conditional)
H+ + 3,4-Dihydroxyphthalate <=> CO2 + Protocatechuate (rxn01195; conditional)
H+ + 4,5-Dihydroxyphthalate <=> CO2 + Protocatechuate (rxn01196; conditional)
H+ + 4-Hydroxyphthalate <=> CO2 + 3-Hydroxybenzoate (rxn03676; conditional)
2 CO2 + 2 Indanone <=> O2 + 2 H+ + 2 2-Formyl-1-indanone (rxn03829; gapfilling)
O2 + Fluorene <=> 3,4-Dihydroxyfluorene (rxn03830; gapfilling)
O2 + 3,4-Dihydroxyfluorene <=> H+ + 2-Hydroxy-4-(1-oxo-1,3-dihydro-2H-inden-2-ylidene)-but-2-enoic acid (rxn03710; gapfilling)
O2 + Fluorene <=> 1,2-Dihydroxyfluorene (rxn03831; gapfilling)
O2 + 1,2-Dihydroxyfluorene <=> H+ + 2-Hydroxy-4-(2-oxo-1,3-dihydro-2H-inden-1-ylidene)but-2-enoic acid (rxn03712; gapfilling)
H2O + 2-Hydroxy-4-(2-oxo-1,3-dihydro-2H-inden-1-ylidene)but-2-enoic acid <=> Pyruvate + H+ + 1-Formyl-2-indanone (rxn03833; gapfilling)
H2O + 2-Hydroxy-4-(1-oxo-1,3-dihydro-2H-inden-2-ylidene)-but-2-enoic acid <=> Pyruvate + H+ + 2-Formyl-1-indanone (rxn03827; gapfilling)
3,4-Dihydroxy-3,4-dihydro-9-fluorenone <=> H2O + 4-Hydroxy-9-fluorenone (rxn03832; gapfilling)
2-Hydroxy-2H-benzo[h]chromene-2-carboxylate <=> cis-4-(1'-Hydroxynaphth-2'-yl)-2-oxobut-3-enoate (rxn03914; conditional)
H2O + cis-4-(1'-Hydroxynaphth-2'-yl)-2-oxobut-3-enoate <=> Pyruvate + 1-Hydroxy-2-naphthaldehyde (rxn03920; conditional)
H2O + NAD + 1-Hydroxy-2-naphthaldehyde <=> NADH + 2 H+ + 1-Hydroxy-2-naphthoate (rxn03921; conditional)
NADH + O2 + 2 H+ + 1-Hydroxy-2-naphthoate => H2O + NAD + CO2 + 1,2-Naphthalenediol (rxn03906; conditional)
  requires: Salicylate hydroxylase (EC 1.14.13.1)
NADH + O2 + H+ + Phenanthrene <=> H2O + NAD + Phenanthrene-9,10-oxide (rxn03925; conditional)
H2O + Phenanthrene-9,10-oxide <=> trans-9(S),10(S)-Dihydrodiolphenanthrene (rxn03929; conditional)
trans-9(S),10(S)-Dihydrodiolphenanthrene <=> H2O + 9-Phenanthrol (rxn07522; gapfilling)
NADH + O2 + H+ + Phenanthrene <=> H2O + NAD + Phenanthrene-1,2-oxide (rxn03926; conditional)
Phenanthrene-1,2-oxide <=> 1-Phenanthrol (rxn03928; gapfilling)
NADH + O2 + H+ + Phenanthrene <=> H2O + NAD + 1-Phenanthrol (rxn03927; conditional)
NADH + O2 + H+ + Phenanthrene <=> NAD + (+)-cis-3,4-Dihydrophenanthrene-3,4-diol (rxn06984; gapfilling)
NAD + (+)-cis-3,4-Dihydrophenanthrene-3,4-diol <=> NADH + H+ + Phenanthrene-3,4-diol (rxn02899; conditional)
O2 + Phenanthrene-3,4-diol <=> H+ + 2-Hydroxy-2H-benzo[h]chromene-2-carboxylate (rxn03922; gapfilling)
O2 + 3-Hydroxy-2-naphthoate <=> H+ + 3-[6-(Carboxymethylene)cyclohexa-2,4-dien-1-ylidene]-2-oxopropanate (rxn07505; gapfilling)
NAD + 1,2-Dihydrophthalic acid <=> NADH + H+ + Phthalate (rxn07517; conditional)
NADH + O2 + H+ + Phthalate <=> NAD + Phthalate-4,5-cis-dihydrodiol (rxn02593; conditional)
NAD + Phthalate-4,5-cis-dihydrodiol <=> NADH + H+ + 4,5-Dihydroxyphthalate (rxn03587; conditional)
NADH + O2 + H+ + Anthracene <=> NAD + cis-1,2-Anthracenediol (rxn07518; conditional)
NAD + cis-1,2-Anthracenediol <=> NADH + H+ + 1,2-Anthracenediol (rxn07519; conditional)
O2 + 1,2-Anthracenediol <=> H+ + 4-(3-Hydroxy-2-naphthyl)-2-oxobut-3-enoic acid (rxn07515; gapfilling)
O2 + 2,3-Dihydroxy-2'-carboxybiphenyl <=> H+ + 2-Hydroxy-6-oxo-6-(2-carboxyphenyl)-hexa-2,4-dienoate (rxn07608; gapfilling)
H2O + 2-Hydroxy-6-oxo-6-(2-carboxyphenyl)-hexa-2,4-dienoate <=> H+ + Oxopent-4-enoate + Phthalate (rxn07609; conditional)
NADH + O2 + H+ + Phthalate => NAD + Phthalate 3,4-cis-dihydrodiol (rxn16089; conditional)
NAD + Phthalate 3,4-cis-dihydrodiol => NADH + H+ + 3,4-Dihydroxyphthalate (rxn16090; conditional)
NADH + O2 + H+ + Fluorene <=> H2O + NAD + 9-Fluorenol (rxn11654; conditional)
NAD + 9-Fluorenol <=> NADH + H+ + 9-Fluorenone (rxn03651; conditional)
  requires: fluoren-9-ol dehydrogenase (EC 1.1.1.256)
NADP + 9-Fluorenol <=> NADPH + H+ + 9-Fluorenone (rxn03652; conditional)
  requires: fluoren-9-ol dehydrogenase (EC 1.1.1.256)
NADH + O2 + H+ + Fluorene <=> NAD + (+)-(1R,2S)-cis-3,4-Dihydroxy-3,4-dihyd (rxn11655; conditional)
NADH + O2 + H+ + Benzpyrene => NAD + Benzo[a]pyrene-cis-9,10-dihydrodiol (rxn16021; conditional)
NAD + Benzo[a]pyrene-cis-9,10-dihydrodiol => NADH + H+ + 9,10-Dihydroxybenzo[a]pyrene (rxn16045; conditional)
O2 + 9,10-Dihydroxybenzo[a]pyrene => H+ + cis-4-(8-Hydroxypyren-7-yl)-2-oxobut-3-enoate (rxn16046; gapfilling)
cis-4-(8-Hydroxypyren-7-yl)-2-oxobut-3-enoate => Formate + 10-Oxabenzo[def]chrysen-9-one (rxn16047; gapfilling)
NADH + O2 + H+ + Benzpyrene => NAD + Benzo[a]pyrene-cis-7,8-dihydrodiol (rxn16022; conditional)
O2 + Benzo[a]pyrene-cis-7,8-dihydrodiol => 3 H+ + cis-4-(7-Hydroxtpyren-8-yl)-2-oxobut-3-enoate (rxn16044; gapfilling)
cis-4-(7-Hydroxtpyren-8-yl)-2-oxobut-3-enoate <=> 7,8-Dihydropyrene-8-carboxylate (rxn16064; gapfilling)
O2 + 2 H+ + Pyrene => cis-4,5-Dihydroxy-4,5-dihydropyrene (rxn16023; gapfilling)
NAD + cis-4,5-Dihydroxy-4,5-dihydropyrene <=> NADH + H+ + 4,5-Dihydroxypyrene (rxn16024; conditional)
O2 + 4,5-Dihydroxypyrene <=> 2 H+ + Phenanthrene-4,5-dicarboxylate (rxn16025; gapfilling)
H+ + Phenanthrene-4,5-dicarboxylate => CO2 + Phenanthrene-4-carboxylate (rxn16026; conditional)
NADH + O2 + H+ + Phenanthrene-4-carboxylate => NAD + cis-3,4-Phenanthrenedihydrodiol-4-carboxylate (rxn16027; conditional)
cis-3,4-Phenanthrenedihydrodiol-4-carboxylate => CO2 + H+ + Phenanthrene-3,4-diol (rxn16028; conditional)
O2 + 2 H+ + Pyrene => H2O + Pyrene-4,5-oxide (rxn16029; gapfilling)
H2O + Pyrene-4,5-oxide <=> trans-4,5-Dihydroxy-4,5-dihydropyrene (rxn16030; conditional)
O2 + 2 H+ + Pyrene <=> H2O + Pyrene-1,2-oxide (rxn16031; gapfilling)
Pyrene-1,2-oxide <=> 1-Hydroxypyrene (rxn16032; gapfilling)
O2 + 2 H+ + 1-Hydroxypyrene <=> H2O + 1-Hydroxypyrene-6,7-oxide (rxn16033; gapfilling)
1-Hydroxypyrene-6,7-oxide <=> 1,6-Dihydroxypyrene (rxn16034; gapfilling)
2 H+ + Pyrene-1,6-dione => 1,6-Dihydroxypyrene (rxn16035; gapfilling)
2 H+ + Pyrene-1,8-dione => 1,8-Dihydroxypyrene (rxn16038; gapfilling)
NADH + O2 + H+ + Benzpyrene => NAD + Benzo[a]pyrene-cis-4,5-dihydrodiol (rxn16066; conditional)
Benzo[a]pyrene-cis-4,5-dihydrodiol => 2 H+ + 4,5-Dihydroxybenzo[a]pyrene (rxn16067; conditional)
O2 + 4,5-Dihydroxybenzo[a]pyrene <=> 2 H+ + 4,5-Chrysenedicarboxylate (rxn16068; gapfilling)
H+ + 4,5-Chrysenedicarboxylate => CO2 + 4-Chrysenecarboxylate (rxn16069; conditional)
NADH + O2 + H+ + Benzpyrene <=> NAD + Benzo[a]pyrene-cis-11,12-dihydrodiol (rxn16071; conditional)
Benzo[a]pyrene-cis-11,12-dihydrodiol <=> 2 H+ + 11,12-Dihydroxybenzo[a]pyrene (rxn16078; conditional)
O2 + Benzpyrene <=> Benzo[a]pyrene-11,12-epoxide (rxn16072; gapfilling)
H2O + Benzo[a]pyrene-11,12-epoxide <=> Benzo[a]pyrene-trans-11,12-dihydrodiol (rxn16073; conditional)
Benzo[a]pyrene-trans-11,12-dihydrodiol <=> 2 H+ + 11,12-Dihydroxybenzo[a]pyrene (rxn16074; conditional)
H2O + NAD + o-Formylbenzoic acid <=> NADH + 2 H+ + Phthalate (rxn03915; conditional)
O2 + 1-Hydroxy-2-naphthoate <=> H+ + cis-2'-Carboxybenzalpyruvate (rxn07472; conditional)
  requires: 1-hydroxy-2-naphthoate 1,2-dioxygenase (EC 1.13.11.38)
H2O + cis-2'-Carboxybenzalpyruvate <=> Pyruvate + o-Formylbenzoic acid (rxn07527; conditional)
O2 + 1,2-Anthracenediol <=> 2 H+ + 3-(2-Carboxyvinyl)naphthalene-2-carboxylic acid (rxn07516; gapfilling)
Phenanthrene-9,10-oxide <=> 9-Phenanthrol (rxn07521; gapfilling)
O2 + 2 H+ + 1-Hydroxypyrene <=> H2O + 1-Hydroxypyrene-7,8-oxide (rxn16036; gapfilling)
1-Hydroxypyrene-7,8-oxide <=> 1,8-Dihydroxypyrene (rxn16037; gapfilling)
S-Adenosyl-L-methionine + 1-Hydroxypyrene <=> S-Adenosyl-homocysteine + H+ + 1-Methoxypyrene (rxn16039; conditional)
O2 + 2 H+ + 1-Methoxypyrene <=> H2O + 1-Methoxypyrene-6,7-oxide (rxn16040; gapfilling)
1-Methoxypyrene-6,7-oxide <=> 1-Hydroxy-6-methoxypyrene (rxn16041; gapfilling)
CH3-R + 1-Hydroxy-6-methoxypyrene <=> R + 1,6-Dimethoxypyrene (rxn16042; conditional)
1-Hydroxypyrene => 1-Pyrenylsulfate (rxn16043; gapfilling)
cis-4-(8-Hydroxypyren-7-yl)-2-oxobut-3-enoate <=> 7,8-Dihydropyrene-7-carboxylate (rxn16065; gapfilling)
H+ + 4,5-Chrysenedicarboxylate => CO2 + 5-Chrysenecarboxylate (rxn16070; conditional)
Pyrene-4,5-dione <=> Phenanthrene-4,5-dicarboxylate (rxn16080; conditional)
NADH + H+ + Pyrene-4,5-dione <=> NAD + 4,5-Dihydroxypyrene (rxn16081; conditional)
4,5-Dihydroxypyrene => 2 H+ + Pyrene-4,5-dione (rxn16101; gapfilling)